ubiquitinyl hydrolase 1 (peptidase C30 type) (EC 3.4.19.12): catalytic mechanism

The SARS coronavirus main protease dimer (Mpro) is the key enzyme in the processing of the viral polyproteins and thus an attractive target for the discovery of drugs against SARS. The SARS CoV main protease is a cysteine proteinase with a chymostrypsin-like fold. The enzyme cleaves the two overlapping translation products of the SARS coronavirus replicase gene. Hence, inhibition of Mpro leads to prevention of the proteolytic processing of coronavirus replicase polyproteins, stopping the production of of infectious virus particles. The dimer is the enzymatically active species and the conformational state of Mpro is highly pH-sensitive due to the pH-dependence of the protonation state of two histidine residues in the substrate binding site.
Reference protein: Replicase polyprotein 1ab, rep (P0C6X7) of Severe acute respiratory syndrome coronavirus (SARS-CoV)
Reaction: Lys-Gly (CHEBI:73604) + water (CHEBI:15377) => L-lysine (CHEBI:18019) + glycine (CHEBI:15428)

Catalytic residues:
- Cys3385 (Cys145 in PDB 2bx4 chain A, CATH 2.40.10.10), main-N: electrostatic stabiliser
- Gly3383 (Gly143 in PDB 2bx4 chain A, CATH 2.40.10.10), main-N: electrostatic stabiliser
- Cys3385 (Cys145 in PDB 2bx4 chain A, CATH 2.40.10.10): nucleofuge, nucleophile, proton acceptor, proton donor
- His3281 (His41 in PDB 2bx4 chain A, CATH 2.40.10.10): proton acceptor, proton donor

Mechanism proposal 1 (rating 3 of 3): The Mpro active site is situated in a cleft between domains I (residues 8-101) and II (residues 102-184) and comprises a catalytic dyad consiting of conserved residues Cys 3385 and His 3281. A buried water molecule is hydrogen bonded to His 3281 and is considered the third component of a catalytic triad. The fold of the Mpro enzyme at the catalytic site resembles that of the serine proteinase, chymotrypsin, but with an active-site serine-to-cysteine substitution. The catalytic site contains a hydrogen bonded thiol....imidazole ion pair , with the uncharged thiol acting as the nucleophile, and the His 3821 as a general base. Deprotonation of the Cys 3385 sulfhydryl by an adjacent residue with a basic side chain. The thiolate ion is stabilised through the formation of an ion pair with the neighbouring imidazolium group of His 3821. A buried water molecule completes the catalytic triad by forming a hydrogen bond to the N(e2)H of His 3821. This effect of this is to both stabilise the ion pair and also keep the imidazole ring of the His residue in favourable orientation. The oxyanion is stabilised by an oxyanion hole, the amide backbone of Cys 3385 and Gly 3383. Nucleophilic attack of the anionic cysteine S (thiolate ion) on the peptide carbonyl carbon. In this step, a fragment of the substrate is released with an amine terminus, the histidine residue in the protease is restored to its deprotonated form, and a thioester intermediate linking the new carboxy-terminus of the substrate to the cysteine thiol is formed. The thioester bond is subsequently hydrolysed to generate a carboxylic acid moiety on the remaining substrate fragment, whilst regenerating the free enzyme
Step 1. His3281 deprotonates Cys3385 which actiavtes it so it can attack the carbon of the carbonyl in a nucleophilic addition.
Step 2. The oxyanion initiates an elimination which results in the cleavage of the peptide bond. The N-terminal product accepts a proton from His3281.
Step 3. His3281 abstracts a proton from a water which activates it to attack the carbon of the thioester bond in a nuclophilic addition.
Step 4. The oxyanion initiates another elimination which results in the cleavage of the thioester bond. The released Cys3385 now accepts a proton from His3281 which returns the enzyme to its native state.
Chemical components: bimolecular nucleophilic addition, overall product formed, native state of enzyme regenerated, proton transfer, unimolecular elimination by the conjugate base, intermediate collapse, overall reactant used, intermediate formation, rate-determining step
References: pH-dependent Conformational Flexibility of the SARS-CoV Main Proteinase (Mpro) Dimer: Molecular Dynamics Simulations and Multiple X-ray Structure Analyses (PMID:16242152); Evidence for substrate binding-induced zwitterion formation in the catalytic Cys-His dyad of the SARS-CoV main protease. (PMID:25196915); Steady-state and pre-steady-state kinetic evaluation of severe acute respiratory syndrome coronavirus (SARS-CoV) 3CLpro cysteine protease: development of an ion-pair model for catalysis. (PMID:18237196); A mechanistic view of enzyme inhibition and peptide hydrolysis in the active site of the SARS-CoV 3C-like peptidase. (PMID:17599357); Polyprotein cleavage mechanism of SARS CoV Mpro and chemical modification of the octapeptide. (PMID:15501516)
